9 reactions in ModelSEED biochemistry, ordered through shared intermediates.

1. rxn02496 | 3-(4-methylpent-3-en-1-yl)-pent-2-enedioyl-CoA hydro-lyase | 3-Hydroxy-3-(4-methylpent-3-en-1-yl)glutaryl-CoA <=> H2O + Isohexenyl-glutaconyl-CoA | EC 4.2.1.57; dG'0 1.6 +/- 0.5 kcal/mol (eQuilibrator)
2. rxn19772 | geranoyl coenzyme A carboxylase | ATP + H2CO3 + trans-Geranyl-CoA <=> ADP + Phosphate + H+ + Isohexenyl-glutaconyl-CoA | EC 6.4.1.5; dG'0 -3.0 +/- 0.4 kcal/mol (eQuilibrator)
3. rxn07879 | 3-hydroxy-3-(4-methylpent-3-en-1-yl)glutaryl-CoA acetate-lyase (7-methyl-3-oxooct-6-enoyl-CoA-forming) | 3-Hydroxy-3-(4-methylpent-3-en-1-yl)glutaryl-CoA <=> Acetate + 7-Methyl-3-oxo-6-octenoyl-CoA | EC 4.1.3.26, 4.1.3.4; dG'0 2.1 +/- 0.4 kcal/mol (eQuilibrator)
4. rxn00175 | Acetate:CoA ligase (AMP-forming) | ATP + CoA + Acetate <=> PPi + AMP + Acetyl-CoA | EC 6.2.1.1; dG'0 -1.4 +/- 0.5 kcal/mol (openTECR)
5. rxn07880 | 7-methyl-3-oxo-6-octenoyl-CoA:acetyl-CoA C-acyltransferase | CoA + 7-Methyl-3-oxo-6-octenoyl-CoA <=> Acetyl-CoA + 5-Methylhex-4-enoyl-CoA | EC 2.3.1.-, 2.3.1.16; dG'0 -7.4 +/- 0.4 kcal/mol (eQuilibrator)
6. rxn22231 | 5-methylhex-4-enoyl-CoA dehydrogenase | 5-Methylhex-4-enoyl-CoA + Acceptor <=> (2E)-5-Methylhexa-2,4-dienoyl-CoA + Donor-H2 | EC 1.3.99.-
7. rxn07882 | 3-hydroxy-5-methylhex-4-enoyl-CoA hydro-lyase | H2O + (2E)-5-Methylhexa-2,4-dienoyl-CoA <=> 3-Hydroxy-5-methylhex-4-enoyl-CoA | EC 4.2.1.-, 4.2.1.17; dG'0 -0.6 +/- 0.4 kcal/mol (eQuilibrator)
8. rxn22232 | 3-hydroxy-5-methylhex-4-enoyl-CoA dehydrogenase | 3-Hydroxy-5-methylhex-4-enoyl-CoA + Acceptor <=> 5-Methyl-3-oxo-4-hexenoyl-CoA + Donor-H2 | EC 1.1.1.-
9. rxn07884 | 3-methylcrotonyl-CoA:acetyl-CoA C-acyltransferase | CoA + 5-Methyl-3-oxo-4-hexenoyl-CoA <=> Acetyl-CoA + Dimethylacryloyl-CoA | EC 2.3.1.-, 2.3.1.16; dG'0 -7.4 +/- 0.4 kcal/mol (eQuilibrator)

The MetaCyc pathway above is cis-genanyl-CoA degradation.
Classes: Terpenoid Degradation; Secondary Metabolite Degradation; Degradation/Utilization/Assimilation
Contains: acetate conversion to acetyl-CoA